Organism: Pseudomonas aeruginosa PAO1
Source: Abasy Atlas

Repressed targets (2):
- fliA (PA1455), flagellar biosynthesis sigma factor: strong evidence
- fliC (PA1092), flagellin type B: strong evidence

Regulon: flgM regulon
Regulator gene: PA3351, protein FlgM
